Pathway figure: Biochemical pathway represents metabolic changes in chickpea leaves along three pod filling stage (i
Paper: Natural variation in the chickpea metabolome under drought stress. Palak Chaturvedi, et al. Plant Biotechnol J. 2024 Dec;22(12). PMC11606430, F6

Caption: The biochemical pathway represents metabolic changes in chickpea leaves along three pod filling stage (i.e. 3 harvesting time points) under well‐watered (WW) and drought‐stress (DS) conditions. Metabolic changes are presented as mean relative abundance of all chickpea genotypes under each conditions. Values of metabolite levels from minimal to maximal are coloured from blue to red
